Organism: Vibrio parahaemolyticus serotype O3:K6 (strain RIMD 2210633)

Member: 2-succinyl-5-enolpyruvyl-6-hydroxy-3-cyclohexene-1-carboxylate synthase, gene menD (VP0929), UniProt Q87R69, EC 2.2.1.9
  isochorismate + 2-oxoglutarate + H(+) = 5-enolpyruvoyl-6-hydroxy-2-succinyl-cyclohex-3-ene-1-carboxylate + CO2 [RHEA:25593]
  Cofactors: Mg(2+), Mn(2+), thiamine diphosphate
  Function: Catalyzes the thiamine diphosphate-dependent decarboxylation of 2-oxoglutarate and the subsequent addition of the resulting succinic semialdehyde-thiamine pyrophosphate anion to isochorismate to yield 2-succinyl-5-enolpyruvyl-6-hydroxy-3-cyclohexene-1-carboxylate (SEPHCHC).
  Evidence for the pathway: by sequence model

Sub-pathway: menaquinol from 1,4-dihydroxy-2-naphthoate
Step 2 of 2: Ubiquinone/menaquinone biosynthesis C-methyltransferase UbiE, gene ubiE (VP0095), UniProt Q87TH4, EC 2.1.1.163, 2.1.1.201
  a 2-demethylmenaquinol + S-adenosyl-L-methionine = a menaquinol + S-adenosyl-L-homocysteine + H(+) [RHEA:42640]
  a 2-methoxy-6-(all-trans-polyprenyl)benzene-1,4-diol + S-adenosyl-L-methionine = a 5-methoxy-2-methyl-3-(all-trans-polyprenyl)benzene-1,4-diol + S-adenosyl-L-homocysteine + H(+) [RHEA:28286]
  Evidence for the pathway: by sequence model

Pathway: menaquinone biosynthesis (quinol/quinone metabolism) in Vibrio parahaemolyticus serotype O3:K6 (strain RIMD 2210633).
